MNXR144134: N-Acetylneuraminate 9-phosphate phosphohydrolase

Reaction: N-acetyl-beta-neuraminate 9-phosphate + H2O = N-acetyl-beta-neuraminate + phosphate
Mass and charge balanced.
Compounds:
- N-acetyl-beta-neuraminate 9-phosphate (MNXM1104151; metacycM:N-ACETYL-NEURAMINATE-9P), C11H17NO12P, charge -3, SMILES CC(=O)N[C@H]1[C@H]([C@H](O)[C@H](O)COP(=O)([O-])[O-])O[C@](O)(C(=O)[O-])C[C@@H]1O
- H2O (WATER; mnx:WATER), H2O, charge 0, SMILES [H]O[H]
- N-acetyl-beta-neuraminate (MNXM1106047; chebi:58705), C11H18NO9, charge -1, SMILES CC(=O)N[C@H]1[C@H]([C@H](O)[C@H](O)CO)O[C@](O)(C(=O)[O-])C[C@@H]1O
- phosphate (MNXM9; chebi:43474), HO4P, charge -2, SMILES [H]OP(=O)([O-])[O-]
EC numbers: 3.1.3.29 (N-acylneuraminate-9-phosphatase)

The same reaction in each source database:
- BiGG ACNAMPH (N-Acetylneuraminate 9-phosphate phosphohydrolase): N-Acetylneuraminate + Phosphate = H2O H2O + N-Acetylneuraminate 9-phosphate
- MetaCyc RXN-9989: N-acetyl-beta-neuraminate 9-phosphate + H2O => N-acetyl-beta-neuraminate + phosphate
- ModelSEED rxn15257 (N-Acetylneuraminate 9-phosphate phosphohydrolase; R01805): H2O + N-Acetylneuraminate 9-phosphate = Phosphate + N-Acetyl-beta-neuraminate
- VMH ACNAMPH: Water + N-Acetylneuraminate 9-phosphate => hydrogenphosphate + N-acetylneuraminate
